# Dermaseptin
KEGG compound C15889

[Properties]
Sequence: Ala Leu Trp Lys Thr Met Leu Lys Lys Leu Gly Thr Met Ala Leu His Ala Gly Lys Ala Ala Leu Gly Ala Ala Ala Asp Thr Ile Ser Gln Gly Thr Gln
Type: Peptide
Organism: Phyllomedusa sauvagii [UP:DMS1_PHYSA]

[Cross-references]
PubChem: 47205209
ChEBI: 80155
NIKKAJI: J2.796.807D
